Vindoline biosynthesis: steps and enzymes across species

Class: Alkaloid biosynthesis. Curated in 3 organisms.

Members:
- Picrinine-N-methytransferase (EC 2.1.1.-), 2 proteins: picrinine + S-adenosyl-L-methionine = ervincine + S-adenosyl-L-homocysteine + H(+)
- Tabersonine 16-O-methyltransferase (EC 2.1.1.94), 1 protein: 16-hydroxytabersonine + S-adenosyl-L-methionine = 16-methoxytabersonine + S-adenosyl-L-homocysteine + H(+)
- Tabersonine 16-hydroxylase 1 (EC 1.14.14.103), 1 protein: (-)-tabersonine + reduced [NADPH--hemoprotein reductase] + O2 = 16-hydroxytabersonine + oxidized [NADPH--hemoprotein reductase] + H2O + H(+)
- Tabersonine 3-oxygenase (EC 1.14.14.50), 1 protein: 16-methoxytabersonine + reduced [NADPH--hemoprotein reductase] + O2 = (3R)-1,2-didehydro-3-hydroxy-16-methoxy-2,3-dihydrotabersonine + oxidized [NADPH--hemoprotein reductase] + H2O + H(+); (-)-tabersonine + reduced [NADPH--hemoprotein reductase] + O2 = (3R)-1,2-didehydro-3-hydroxy-2,3-dihydrotabersonine + oxidized [NADPH--hemoprotein reductase] + H2O + H(+)
- Deacetoxyvindoline 4-hydroxylase (EC 1.14.11.20), 1 protein: deacetoxyvindoline + 2-oxoglutarate + O2 = 4-O-deacetylvindoline + succinate + CO2
- Deacetylvindoline O-acetyltransferase (EC 2.3.1.107), 1 protein: 4-O-deacetylvindoline + acetyl-CoA = vindoline + CoA
- 3-hydroxy-16-methoxy-2,3-dihydrotabersonine N-methyltransferase (EC 2.1.1.99), 1 protein: (3R)-3-hydroxy-16-methoxy-2,3-dihydrotabersonine + S-adenosyl-L-methionine = deacetoxyvindoline + S-adenosyl-L-homocysteine + H(+)
- Perivine-Nbeta-methyltransferase (EC 2.1.1.-), 1 protein: perivine + S-adenosyl-L-methionine = vobasine + S-adenosyl-L-homocysteine + 2 H(+)
- 16-methoxy-2,3-dihydro-3-hydroxytabersonine synthase (EC 1.1.99.41), 1 protein: (3R)-3-hydroxy-16-methoxy-2,3-dihydrotabersonine + A = (3R)-1,2-didehydro-3-hydroxy-16-methoxy-2,3-dihydrotabersonine + AH2; (3R)-3-hydroxy-2,3-dihydrotabersonine + A = (3R)-1,2-didehydro-3-hydroxy-2,3-dihydrotabersonine + AH2
- Picrinine-N-methytransferase TMT2 (EC 2.1.1.-), 1 protein: picrinine + S-adenosyl-L-methionine = ervincine + S-adenosyl-L-homocysteine + H(+)
- Gamma-tocopherol methyltransferase, chloroplastic (EC 2.1.1.-), 1 protein: picrinine + S-adenosyl-L-methionine = ervincine + S-adenosyl-L-homocysteine + H(+)
- Picrinine-N-methytransferase TMT4 (EC 2.1.1.-), 1 protein: picrinine + S-adenosyl-L-methionine = ervincine + S-adenosyl-L-homocysteine + H(+)
